Organism: Francisella tularensis subsp. tularensis (strain FSC 198)

Sub-pathway: UDP from UMP (UMPK route)
Step 1 of 1: Uridylate kinase, gene pyrH (FTF0315), UniProt Q14JD0, EC 2.7.4.22
  UMP + ATP = UDP + ADP [RHEA:24400]
  Regulation: Inhibited by UTP.
  Location: Cytoplasm
  Evidence for the pathway: by sequence model

Sub-pathway: CTP from UDP
Step 2 of 2: CTP synthase, gene pyrG (FTF0374c), UniProt Q14J73, EC 6.3.4.2
  UTP + L-glutamine + ATP + H2O = CTP + L-glutamate + ADP + phosphate + 2 H(+) [RHEA:26426]
  L-glutamine + H2O = L-glutamate + NH4(+) [RHEA:15889]
  UTP + NH4(+) + ATP = CTP + ADP + phosphate + 2 H(+) [RHEA:16597]
  Regulation: Allosterically activated by GTP, when glutamine is the substrate; GTP has no effect on the reaction when ammonia is the substrate. The allosteric effector GTP functions by stabilizing the protein conformation that binds the tetrahedral intermediate(s) formed during glutamine hydrolysis. Inhibited by the product CTP, via allosteric rather than competitive inhibition.
  Evidence for the pathway: by sequence model

Pathway: CTP biosynthesis via de novo pathway (pyrimidine metabolism) in Francisella tularensis subsp. tularensis (strain FSC 198).
